# DCTPP1
Type: protein
Organism: Homo sapiens
Identifier: Q9H773
Protein name: dCTP pyrophosphatase 1

Targets:
1. DCTPP1 up-regulates Autophagy (phenotype) (indirect). PMID 29874556
2. DCTPP1 increases the expression of dCMP 3'-end residue (small molecule) by chemical modification. PMID 31377845
3. DCTPP1 increases the expression of ABCB1 by transcriptional regulation (indirect). PMID 27612427